Silicon Dioxide
organism not stated, Comparative Toxicogenomics Database, MeSH D012822

Interactions in context:
- IL1B protein promotes the reaction [Silicon Dioxide results in increased secretion of IL6 protein] (PMID 19580863)
- IL1B protein promotes the reaction [Silicon Dioxide results in increased secretion of PTGS2 protein] (PMID 19580863)

Effects on cell and tissue processes:
- Aspirin inhibits the reaction [Silicon Dioxide results in increased DNA catabolic process] (PMID 10544957)
- Silicon Dioxide results in increased DNA catabolic process (PMID 10544957)
- Aspirin inhibits the reaction [Silicon Dioxide results in increased membrane lipid catabolic process] (PMID 10544957)
- Silicon Dioxide results in increased membrane lipid catabolic process (PMID 10544957)
- Silicon Dioxide results in increased positive regulation of macrophage activation, in Macrophages (PMID 27616297)
